CDP-N-methyl-L-glucosamine (cpd22571) in ModelSEED biochemistry

formula C16H27N4O15P2, charge -1, mass 578.0; SMILES C[NH2+][C@@H]1[C@@H](OP(=O)([O-])OP(=O)([O-])OC[C@H]2O[C@@H](n3ccc(N)nc3=O)[C@H](O)[C@@H]2O)O[C@@H](CO)[C@H](O)[C@H]1O; InChIKey CIGMWJSHHWGAQO-PWQKZPJYSA-M

MetaCyc CPD-10137

Consumed in:
- CDP-N-methyl-L-glucosamine => CDP-glucose (rxn25592)
- O-1,4-alpha-L-Dihydrostreptosyl-streptidine 6-phosphate + CDP-N-methyl-L-glucosamine <=> H+ + CDP + Dihydrostreptomycin 6-phosphate (rxn25594)